Aromatic Acid Breakdown in Escherichia coli O127:H6 str. E2348/69
Subsystem of iE2348C_1286, a genome-scale metabolic model of Escherichia coli O127:H6 str. E2348/69. It holds 1 reaction and 4 genes.

1. Phenylacetic acid transport via outer membrane porin (PACt1)
   Phenylacetic acid [extracellular space] ⇌ Phenylacetic acid [periplasm]
   Genes: E2348C_RS01240 or E2348C_RS04900 or E2348C_RS08210 or E2348C_RS12650

Genes: E2348C_RS01240, E2348C_RS04900, E2348C_RS08210, E2348C_RS12650